A lipid-related gene of Drosophila melanogaster (LIPID MAPS Proteome Database).

Name of this entry: Ace, Acetylcholine esterase (Drosophila melanogaster).